Organism: Homo sapiens
Source: miRTarBase
Content: experimentally tested microRNA to target interactions; genes are those of the organism named

Repressed targets with strong evidence (2):
- AR (androgen receptor): Luciferase reporter assay, qRT-PCR, Western blot (site UUUAGAGAGCUAAGAUUAUCUGGG, UUUAGAGAGCUAAGUAAUAGACCC); PMID 21710544
- PFKFB3 (6-phosphofructo-2-kinase/fructose-2,6-biphosphatase 3): Luciferase reporter assay, qRT-PCR (site aaaCAGGAGAU); PMID 32990355

Weak evidence from CLASH, PMID 23622248 (1):
CYP2E1

Weak evidence from HITS-CLIP, PMID 19536157 (4):
- BRMS1 (BRMS1 transcriptional repressor and anoikis regulator)
- DLEU1 (deleted in lymphocytic leukemia 1)
- HNF4A (hepatocyte nuclear factor 4 alpha)
- MAK16 (MAK16 homolog)

Weak evidence from HITS-CLIP, PMID 23313552 (5):
CTNNBIP1, IKBKG, RNF38, RPF2, ZSWIM1

Weak evidence from HITS-CLIP, PMID 23824327 (11):
MAP1LC3B AFF2 SLC38A9 SLC35B3 IGF1R JPH2 PRKCB RXRA ELAVL4 RASGRP1 CRB2

Weak evidence from PAR-CLIP, PMID 20371350 (5):
- ARL6IP1 (ARL6 interacting reticulophagy regulator 1)
- CSDE1 (cold shock domain containing E1)
- ATG2A (autophagy related 2A)
- PAWR (pro-apoptotic WT1 regulator)
- PMAIP1 (phorbol-12-myristate-13-acetate-induced protein 1)

Weak evidence from PAR-CLIP, PMID 21572407 (2):
- HOXD13 (homeobox D13)
- ZNF460 (zinc finger protein 460)

Weak evidence from PAR-CLIP, PMID 22012620 (5):
- CD59 (CD59 molecule (CD59 blood group))
- HOXD9 (homeobox D9)
- NELFE (negative elongation factor complex member E)
- IL6ST (interleukin 6 cytokine family signal transducer)
- GPRIN2 (G protein regulated inducer of neurite outgrowth 2)

Weak evidence from PAR-CLIP, PMID 22100165 (2):
- ENAM (enamelin)
- SHOC2 (SHOC2 leucine rich repeat scaffold protein)

Weak evidence from PAR-CLIP, PMID 22291592 (2):
- ATP2B4 (ATPase plasma membrane Ca2+ transporting 4)
- CDK1 (cyclin dependent kinase 1)

Weak evidence from PAR-CLIP, PMID 23446348 (4):
- SPATA2 (spermatogenesis associated 2)
- TUBB4A (tubulin beta 4A class IVa)
- ATP5MC1 (ATP synthase membrane subunit c locus 1)
- CSTF1 (cleavage stimulation factor subunit 1)

Weak evidence from PAR-CLIP, PMID 23592263 (9):
KCTD15 NCOA3 PHF19 POTEG POTEM PRICKLE1 SLC35F5 ZNF148 ZNF426

Weak evidence from PAR-CLIP, PMID 24398324 (1):
HNRNPF

Weak evidence from PAR-CLIP, PMID 26701625 (3):
ELF3, POLE, LARP1

Weak evidence from PAR-CLIP, PMID 27292025 (4):
- MREG (melanoregulin)
- ZNF585A (zinc finger protein 585A)
- NDUFS7 (NADH:ubiquinone oxidoreductase core subunit S7)
- GPRC5C (G protein-coupled receptor class C group 5 member C)

microRNA: hsa-miR-488-5p
